G6318-MONOMER (cpd29266) in ModelSEED biochemistry

Formed in:
- G6319-MONOMER + MONOMER0-4178 <=> G6318-MONOMER + MONOMER0-4180 (rxn28749)
Consumed in:
- ATP + G6318-MONOMER <=> ADP + MONOMER0-4178 (rxn28748)